Pathway figure: Spiking Pandemic Potential: Structural and Immunological Aspects of SARS-CoV-2
Paper: Spiking Pandemic Potential: Structural and Immunological Aspects of SARS-CoV-2. Ying-Ting Wang, et al. Trends Microbiol. 2020 Aug;28(8):605-618. PMC7237910, F3
Text mining of the figure suggests these Homo sapiens genes: ACE2, TMPRSS2, PPIA
Text mining of the figure suggests these Mus musculus genes: Ace2, Br, Tmprss2, Ppia

Caption: Coronavirus (CoV) Life Cycle and Host Immune Response.The CoV life cycle initiates with the binding of spike proteins on the virion surface to their specific receptor [e.g., ACE2 for severe acute respiratory syndrome-coronavirus-2 (SARS-CoV-2)] on target cells. Following receptor binding and endocytosis, S protein undergoes a conformational change and viral genomic RNA is released into the cytoplasm. Viral genomic RNA functions as mRNA, which is translated into polyproteins (pp) pp1a and pp1ab, which are then proteolytically cleaved into mature nonstructural proteins (nsps). Many nsps synergize to modify the endoplasmic reticulum (ER) membrane to form double membrane vesicles (DMVs) where transcription of genomic and subgenomic RNA occurs. The truncated subgenomic RNA of the 5′-ends are used as templates to translate structural (S, E, M, and N) and accessory proteins. S, E, and M assemble together with nucleocapsid (one copy of viral genome encapsulated by N proteins) at the ER–Golgi intermediate compartment (ERGIC) and viral progeny are released by exocytosis. Host immune responses are triggered by danger signals from infected cells or free virions, which are recognized by innate immune cells. Elevated proinflammatory cytokines and chemokines can be seen in asymptomatic to mild cases. Exuberated cytokine production resulting in cytokine storm exacerbates the severity of coronavirus disease 2019 (COVID-19). Lymphopenia (T and B cells) and neutrophil infiltration into infected sites contribute to the pathogenesis of COVID-19. Several CoV proteins have been reported to be capable of inhibiting the type I IFN signaling pathway. Figure created with BioRender (biorender.com).
